Regulon: DpiA regulon
Organism: Escherichia coli K-12 MG1655
Source: RegulonDB 14.5
Regulator type: transcription factor
Targets: 11 genes (10 activated, 1 repressed, 0 both)
Site symmetry: inverted-repeat
Sequences: binding site in capitals, flanks in lower case
CitB/DpiA is a dual transcriptional regulator involved in anaerobic citrate catabolism. In the presence of citrate and under anaerobic conditions it activates genes for citrate fermentation, the citCDEFXGT operon, the citAB operon, and mdh, as well as the exuTR operon for dissimilation of hexuronate. Due to the ability of CitB/DpiA to bind to A/T-rich sequences, multiple other roles have been assigned to CitB. When overexpressed in E. coli, it destabilizes plasmid inheritance, represses transcription of appY, encoding a regulator of anaerobic metabolism, and induces the SOS response by competing with DnaA and DnaB in binding to A/T-rich sequences at the replication origin . Moreover, inactivation of penicillin-binding protein 3, FtsI, either chemically or genetically, induces SOS in E. coli. This induction requires dpiBA CitB/DpiA belongs to the two-component system DpiB/DpiA, or CitBA. The operon containing both genes, citB (dpiA), encoding the response regulator, and citA (dpiB), encoding the sensor kinase, is transcribed divergently to the citCDEFXGT operon.
Encoded by: dpiA
Also called: DpiA; MpdA; CriR; CitB; DpiA response regulator
Active forms: DNA-binding transcriptional dual regulator DpiA-phosphorylated

Regulated transcription units and genes:
- dpiBA (promoter dpiBp1): dpiB, sensor histidine kinase DpiB; dpiA, DNA-binding transcriptional dual regulator DpiA
    activator when phosphorylated, site gagttagtggTTTTTTATTTATTTAATGATTTTaagtttttta at 77.0 from the transcription start; strong evidence (binding of purified proteins; a person inferred or reviewed a computer inference of sequence function based on similarity to a consensus sequence.; gene expression analysis; high-throughput dna affinity purification (dap) sequencing). PMID 18997424, 22101843, 9701802, 34824476
    activator when phosphorylated, site gattttaagtTTTTTAATTAATGTAATTACGAAatgactcgca at 104.0 from the transcription start; strong evidence (binding of purified proteins; a person inferred or reviewed a computer inference of sequence function based on similarity to a consensus sequence.; gene expression analysis; high-throughput dna affinity purification (dap) sequencing). PMID 18997424, 22101843, 9701802, 34824476
    activator when phosphorylated, site aggtttaagtGATTTAATTGATTTAATGAATAAaatttgccac at 146.0 from the transcription start; strong evidence (binding of purified proteins; a person inferred or reviewed a computer inference of sequence function based on similarity to a consensus sequence.; gene expression analysis). PMID 18997424, 22101843, 9701802
- citCDEFXG (promoter citCp2): citC, citrate lyase synthetase; citD, citrate lyase acyl carrier protein; citE, citrate lyase β subunit; citF, citrate lyase α subunit; citX, apo-citrate lyase phosphoribosyl-dephospho-CoA transferase; citG, triphosphoribosyl-dephospho-CoA synthase
    activator when phosphorylated, site taaaaaacttAAAATCATTAAATAAATAAAAAAccactaactc at -21.0 from the transcription start; strong evidence (binding of purified proteins; a person inferred or reviewed a computer inference of sequence function based on similarity to a consensus sequence.; gene expression analysis; high-throughput dna affinity purification (dap) sequencing). PMID 18997424, 22101843, 9701802, 34824476
    activator when phosphorylated, site tgcgagtcatTTCGTAATTACATTAATTAAAAAacttaaaatc at -48.0 from the transcription start; strong evidence (binding of purified proteins; a person inferred or reviewed a computer inference of sequence function based on similarity to a consensus sequence.; gene expression analysis; high-throughput dna affinity purification (dap) sequencing). PMID 18997424, 22101843, 9701802, 34824476
    activator when phosphorylated, site gtggcaaattTTATTCATTAAATCAATTAAATCacttaaacct at -90.0 from the transcription start; strong evidence (binding of purified proteins; a person inferred or reviewed a computer inference of sequence function based on similarity to a consensus sequence.; gene expression analysis). PMID 18997424, 22101843, 9701802
- mdh (promoter mdhp1, sigma70): mdh, malate dehydrogenase
    activator when phosphorylated; strong evidence (binding of purified proteins; gene expression analysis). PMID 18997424
- mdh (promoter mdhp2): mdh, malate dehydrogenase
    activator when phosphorylated; strong evidence (binding of purified proteins; gene expression analysis). PMID 18997424
- exuT (promoter exuTp1): exuT, hexuronate transporter
    activator when phosphorylated; strong evidence (binding of purified proteins; gene expression analysis). PMID 18997424
- exuT (promoter exuTp2): exuT, hexuronate transporter
    activator when phosphorylated; strong evidence (binding of purified proteins; gene expression analysis). PMID 18997424
- citCDEFXG (promoter citCp1): citC, citrate lyase synthetase; citD, citrate lyase acyl carrier protein; citE, citrate lyase β subunit; citF, citrate lyase α subunit; citX, apo-citrate lyase phosphoribosyl-dephospho-CoA transferase; citG, triphosphoribosyl-dephospho-CoA synthase
    activator when phosphorylated, site tgcgagtcatTTCGTAATTACATTAATTAAAAAacttaaaatc at -135.0 from the transcription start; strong evidence (binding of purified proteins; a person inferred or reviewed a computer inference of sequence function based on similarity to a consensus sequence.; gene expression analysis; high-throughput dna affinity purification (dap) sequencing). PMID 18997424, 22101843, 9701802, 34824476
    activator when phosphorylated, site gtggcaaattTTATTCATTAAATCAATTAAATCacttaaacct at -177.0 from the transcription start; strong evidence (binding of purified proteins; a person inferred or reviewed a computer inference of sequence function based on similarity to a consensus sequence.; gene expression analysis). PMID 18997424, 22101843, 9701802
    activator when phosphorylated, site taaaaaacttAAAATCATTAAATAAATAAAAAAccactaactc at -108.0 from the transcription start; strong evidence (binding of purified proteins; a person inferred or reviewed a computer inference of sequence function based on similarity to a consensus sequence.; gene expression analysis; high-throughput dna affinity purification (dap) sequencing). PMID 18997424, 22101843, 9701802, 34824476
- appY (promoter appYp1, sigma70): appY, DLP12 prophage; DNA-binding transcriptional activator AppY
    repressor when phosphorylated; weak evidence (a person inferred or reviewed a computer inference of sequence function based on similarity to a consensus sequence.; gene expression analysis). PMID 9701802
